# TREX complex

Organism: Homo sapiens
Source: CORUM
Cell line: HeLa cells
Purification: anti tag coimmunoprecipitation
Reference: PMID 15998806

The TREX complex is recruited by the CBC complex to the 5-prime end of spliced RNAs and is involved in RNA export from the nucleus into the cytoplasm. The TREX complex contains the THO transcription elongation complex.

Subunits (8):
- THOC2 (THO complex subunit 2): THO complex subunit 2
- THOC7 (THO complex subunit 7): THO complex subunit 7
- THOC3 (THO complex subunit 3): THO complex subunit 3
- ALYREF (Aly/REF export factor): THO complex subunit 4
- THOC6 (THO complex subunit 6): THO complex subunit 6
- DDX39B (DExD-box helicase 39B): Spliceosome RNA helicase DDX39B
- THOC5 (THO complex subunit 5): THO complex subunit 5
- THOC1 (THO complex subunit 1): THO complex subunit 1

Functions: RNA export from nucleus; nuclear matrix; nuclear speck
